Rienksma2014 - Genome-scale constraint-based metabolic model of M.tuberculosis (BioModels MODEL1411110000): Lipid metabolism
Organism: Mycobacterium tuberculosis
89 reactions and 129 genes.

1. FAS1
   12 H+ + 12 NADPH + 6 Malonyl-[acyl-carrier protein] + propionyl-ACP => 6 H2O + 6 CO2 + 12 NADP+ + 6 Acyl-carrier protein + pentadecanoyl-ACP  (cytoplasm)
   Genes: Rv2524c

2. FABD13
   CoA + propionyl-ACP <=> Propanoyl-CoA + Acyl-carrier protein  (cytoplasm)
   Genes: (Rv2243 or Rv0649) and Rv2244

3. FABD12
   CoA + pentadecanoyl-ACP <=> Acyl-carrier protein + pentadecanoyl-CoA  (cytoplasm)
   Genes: (Rv2243 or Rv0649) and Rv2244

4. FABD11
   CoA + heptadecanoyl-ACP <=> Acyl-carrier protein + heptadecanoyl-CoA  (cytoplasm)
   Genes: (Rv2243 or Rv0649) and Rv2244

5. FABD10
   CoA + nonadecanoyl-ACP <=> Acyl-carrier protein + nonadecanoyl-COA  (cytoplasm)
   Genes: (Rv2243 or Rv0649) and Rv2244

6. FABD1
   CoA + Hexadecanoyl-[acp] <=> Palmitoyl-CoA + Acyl-carrier protein  (cytoplasm)
   Genes: (Rv2243 or Rv0649) and Rv2244

7. FABD7
   CoA + tetracosanoyl-ACP <=> Acyl-carrier protein + Tetracosanoyl-CoA  (cytoplasm)
   Genes: (Rv2243 or Rv0649) and Rv2244

8. FABD3
   CoA + Octadecanoyl-[acyl-carrier protein] <=> Acyl-carrier protein + Stearoyl-CoA  (cytoplasm)
   Genes: (Rv2243 or Rv0649) and Rv2244

9. FABD9
   CoA + octacosanoyl-ACP <=> Acyl-carrier protein + octacosanoyl-COA  (cytoplasm)
   Genes: (Rv2243 or Rv0649) and Rv2244

10. FABD8
   CoA + hexacosanoyl-ACP <=> Acyl-carrier protein + hexacosanoyl-CoA  (cytoplasm)
   Genes: (Rv2243 or Rv0649) and Rv2244

11. FABD5
   CoA + eicosanoyl-ACP <=> Acyl-carrier protein + Eicosanoyl-CoA  (cytoplasm)
   Genes: (Rv2243 or Rv0649) and Rv2244

12. FABD6
   CoA + docosanoyl-ACP <=> Acyl-carrier protein + Docosanoyl-CoA  (cytoplasm)
   Genes: (Rv2243 or Rv0649) and Rv2244

13. ACPM
   (S)-Methylmalonyl-CoA + Acyl-carrier protein => CoA + (R)-methylmalonyl-ACP  (cytoplasm)
   Genes: (Rv2243 or Rv0649) and Rv2244

14. PKS33, EC 2.3.1.-
   4 H+ + 4 NADPH + Stearoyl-CoA + 3 (R)-methylmalonyl-ACP => 2 H2O + CoA + 3 CO2 + 4 NADP+ + 3 Acyl-carrier protein + Mycolipdienoate  (cytoplasm)
   Genes: Rv1180 and Rv1183

15. PKS32
   5 H+ + 5 NADPH + Stearoyl-CoA + 3 (R)-methylmalonyl-ACP => 2 H2O + CoA + 3 CO2 + 5 NADP+ + 3 Acyl-carrier protein + Mycolipenoate  (cytoplasm)
   Genes: Rv1180 and Rv1182

16. PKS31
   6 H+ + 6 NADPH + Stearoyl-CoA + 3 (R)-methylmalonyl-ACP => 2 H2O + CoA + 3 CO2 + 6 NADP+ + 3 Acyl-carrier protein + Mycolipanoate  (cytoplasm)
   Genes: Rv1180 and Rv1181

17. FADD348
   ATP + 2 H2O + Docosanoyl-CoA => CoA + Diphosphate + AMP + Docosanoic acid  (cytoplasm)
   Genes: Rv0035 or Rv0099 or Rv0119 or Rv0166 or Rv0214 or Rv0270 or Rv0404 or Rv0551c or Rv0852 or Rv1058 or Rv1185c or Rv1193 or Rv1206 or Rv1427c or Rv1521 or Rv1529 or Rv1549 or Rv1550 or Rv1750c or Rv1925 or Rv2187 or Rv2505c or Rv2590 or Rv2930 or Rv2941 or Rv2948c or Rv2950c or Rv3089 or Rv3506 or Rv3513c or Rv3515c or Rv3561 or Rv3801c or Rv3826

18. FADD3410
   ATP + CoA + Docosanoic acid => Diphosphate + AMP + Docosanoyl-CoA  (cytoplasm)
   Genes: Rv0035 or Rv0099 or Rv0119 or Rv0166 or Rv0214 or Rv0270 or Rv0404 or Rv0551c or Rv0852 or Rv1058 or Rv1185c or Rv1193 or Rv1206 or Rv1427c or Rv1521 or Rv1529 or Rv1549 or Rv1550 or Rv1750c or Rv1925 or Rv2187 or Rv2505c or Rv2590 or Rv2930 or Rv2941 or Rv2948c or Rv2950c or Rv3089 or Rv3506 or Rv3513c or Rv3515c or Rv3561 or Rv3801c or Rv3826

19. FADD3411
   ATP + 2 H2O + Eicosanoyl-CoA => CoA + Icosanoic acid + Diphosphate + AMP  (cytoplasm)
   Genes: Rv0035 or Rv0099 or Rv0119 or Rv0166 or Rv0214 or Rv0270 or Rv0404 or Rv0551c or Rv0852 or Rv1058 or Rv1185c or Rv1193 or Rv1206 or Rv1427c or Rv1521 or Rv1529 or Rv1549 or Rv1550 or Rv1750c or Rv1925 or Rv2187 or Rv2505c or Rv2590 or Rv2930 or Rv2941 or Rv2948c or Rv2950c or Rv3089 or Rv3506 or Rv3513c or Rv3515c or Rv3561 or Rv3801c or Rv3826

20. FADD3412
   ATP + CoA + Icosanoic acid => Diphosphate + AMP + Eicosanoyl-CoA  (cytoplasm)
   Genes: Rv0035 or Rv0099 or Rv0119 or Rv0166 or Rv0214 or Rv0270 or Rv0404 or Rv0551c or Rv0852 or Rv1058 or Rv1185c or Rv1193 or Rv1206 or Rv1427c or Rv1521 or Rv1529 or Rv1549 or Rv1550 or Rv1750c or Rv1925 or Rv2187 or Rv2505c or Rv2590 or Rv2930 or Rv2941 or Rv2948c or Rv2950c or Rv3089 or Rv3506 or Rv3513c or Rv3515c or Rv3561 or Rv3801c or Rv3826

21. PLSB22
   34 sn-Glycerol 3-phosphate + 2 Palmitoyl-CoA + hexacosanoyl-CoA + Tetracosanoyl-CoA + Eicosanoyl-CoA + Stearoyl-CoA + nonadecanoyl-COA + 27 pentadecanoyl-CoA => 34 CoA + 34 1-Palmitoylglycerol 3-phosphate  (cytoplasm)
   Genes: Rv2482c or Rv1551

22. PLSC1, EC 2.3.1.51
   1-Palmitoylglycerol 3-phosphate + Tuberculosteroyl acp => Acyl-carrier protein + Phosphatidate  (cytoplasm)
   Genes: Rv2483c or Rv2182c

23. PLSC2
   2 Palmitoyl-CoA + hexacosanoyl-CoA + Tetracosanoyl-CoA + Eicosanoyl-CoA + 3 Stearoyl-CoA + nonadecanoyl-COA + pentadecanoyl-CoA + 10 1-Palmitoylglycerol 3-phosphate => 10 CoA + 10 Phosphatidate  (cytoplasm)
   Genes: Rv2483c or Rv2182c

24. FADD344
   ATP + 2 H2O + hexacosanoyl-CoA => CoA + hexacosanoate + Diphosphate + AMP  (cytoplasm)
   Genes: Rv0035 or Rv0099 or Rv0119 or Rv0166 or Rv0214 or Rv0270 or Rv0404 or Rv0551c or Rv0852 or Rv1058 or Rv1185c or Rv1193 or Rv1206 or Rv1427c or Rv1521 or Rv1529 or Rv1549 or Rv1550 or Rv1750c or Rv1925 or Rv2187 or Rv2505c or Rv2590 or Rv2930 or Rv2941 or Rv2948c or Rv2950c or Rv3089 or Rv3506 or Rv3513c or Rv3515c or Rv3561 or Rv3801c or Rv3826

25. FADD345
   ATP + CoA + hexacosanoate => Diphosphate + AMP + hexacosanoyl-CoA  (cytoplasm)
   Genes: Rv0035 or Rv0099 or Rv0119 or Rv0166 or Rv0214 or Rv0270 or Rv0404 or Rv0551c or Rv0852 or Rv1058 or Rv1185c or Rv1193 or Rv1206 or Rv1427c or Rv1521 or Rv1529 or Rv1549 or Rv1550 or Rv1750c or Rv1925 or Rv2187 or Rv2505c or Rv2590 or Rv2930 or Rv2941 or Rv2948c or Rv2950c or Rv3089 or Rv3506 or Rv3513c or Rv3515c or Rv3561 or Rv3801c or Rv3826

26. FADD3415
   ATP + 2 H2O + Stearoyl-CoA => CoA + Diphosphate + AMP + Stearate  (cytoplasm)
   Genes: Rv0035 or Rv0099 or Rv0119 or Rv0166 or Rv0214 or Rv0270 or Rv0404 or Rv0551c or Rv0852 or Rv1058 or Rv1185c or Rv1193 or Rv1206 or Rv1427c or Rv1521 or Rv1529 or Rv1549 or Rv1550 or Rv1750c or Rv1925 or Rv2187 or Rv2505c or Rv2590 or Rv2930 or Rv2941 or Rv2948c or Rv2950c or Rv3089 or Rv3506 or Rv3513c or Rv3515c or Rv3561 or Rv3801c or Rv3826

27. FADD3416
   ATP + CoA + Stearate => Diphosphate + AMP + Stearoyl-CoA  (cytoplasm)
   Genes: Rv0035 or Rv0099 or Rv0119 or Rv0166 or Rv0214 or Rv0270 or Rv0404 or Rv0551c or Rv0852 or Rv1058 or Rv1185c or Rv1193 or Rv1206 or Rv1427c or Rv1521 or Rv1529 or Rv1549 or Rv1550 or Rv1750c or Rv1925 or Rv2187 or Rv2505c or Rv2590 or Rv2930 or Rv2941 or Rv2948c or Rv2950c or Rv3089 or Rv3506 or Rv3513c or Rv3515c or Rv3561 or Rv3801c or Rv3826

28. FADD346
   ATP + 2 H2O + Tetracosanoyl-CoA => CoA + Tetracosanoic acid + Diphosphate + AMP  (cytoplasm)
   Genes: Rv0035 or Rv0099 or Rv0119 or Rv0166 or Rv0214 or Rv0270 or Rv0404 or Rv0551c or Rv0852 or Rv1058 or Rv1185c or Rv1193 or Rv1206 or Rv1427c or Rv1521 or Rv1529 or Rv1549 or Rv1550 or Rv1750c or Rv1925 or Rv2187 or Rv2505c or Rv2590 or Rv2930 or Rv2941 or Rv2948c or Rv2950c or Rv3089 or Rv3506 or Rv3513c or Rv3515c or Rv3561 or Rv3801c or Rv3826

29. FADD347
   ATP + CoA + Tetracosanoic acid => Diphosphate + AMP + Tetracosanoyl-CoA  (cytoplasm)
   Genes: Rv0035 or Rv0099 or Rv0119 or Rv0166 or Rv0214 or Rv0270 or Rv0404 or Rv0551c or Rv0852 or Rv1058 or Rv1185c or Rv1193 or Rv1206 or Rv1427c or Rv1521 or Rv1529 or Rv1549 or Rv1550 or Rv1750c or Rv1925 or Rv2187 or Rv2505c or Rv2590 or Rv2930 or Rv2941 or Rv2948c or Rv2950c or Rv3089 or Rv3506 or Rv3513c or Rv3515c or Rv3561 or Rv3801c or Rv3826

30. MAS3
   Palmitoyl-CoA + Mycocerosic acid synthase => CoA + hexadecanoyl-MAS  (cytoplasm)
   Genes: Rv2940c

31. PKS2
   15 H+ + 7 (S)-Methylmalonyl-CoA + 15 NADPH + Malonyl-CoA + hexadecanoyl-MAS => 7 H2O + 7 CoA + 8 CO2 + 15 NADP+ + hydroxyphthioceranoyl-CoA + Mycocerosic acid synthase  (cytoplasm)
   Genes: Rv3825c

32. FADD3419
   ATP + 2 H2O + Palmitoyl-CoA => CoA + Hexadecanoic acid + Diphosphate + AMP  (cytoplasm)
   Genes: Rv0035 or Rv0099 or Rv0119 or Rv0166 or Rv0214 or Rv0270 or Rv0404 or Rv0551c or Rv0852 or Rv1058 or Rv1185c or Rv1193 or Rv1206 or Rv1427c or Rv1521 or Rv1529 or Rv1549 or Rv1550 or Rv1750c or Rv1925 or Rv2187 or Rv2505c or Rv2590 or Rv2930 or Rv2941 or Rv2948c or Rv2950c or Rv3089 or Rv3506 or Rv3513c or Rv3515c or Rv3561 or Rv3801c or Rv3826

33. FADD9
   ATP + CoA + Hexadecanoic acid => Diphosphate + AMP + Palmitoyl-CoA  (cytoplasm)
   Genes: Rv0035 or Rv0099 or Rv0119 or Rv0166 or Rv0214 or Rv0270 or Rv0404 or Rv0551c or Rv0852 or Rv1058 or Rv1185c or Rv1193 or Rv1206 or Rv1427c or Rv1521 or Rv1529 or Rv1549 or Rv1550 or Rv1750c or Rv1925 or Rv2187 or Rv2505c or Rv2590 or Rv2930 or Rv2941 or Rv2948c or Rv2950c or Rv3089 or Rv3506 or Rv3513c or Rv3515c or Rv3561 or Rv3801c or Rv3826

34. FADE1
   H2O + CoA + NAD+ + FAD + nonadecanoyl-COA => H+ + Acetyl-CoA + NADH + FADH2 + heptadecanoyl-CoA  (cytoplasm)
   Genes: (Rv0131c or Rv0154c or Rv0215c or Rv0231 or Rv0244c or Rv0271c or Rv0400c or Rv0752c or Rv0873 or Rv0972c or Rv0975c or Rv1467c or Rv1679 or Rv1933c or Rv1934c or Rv2724c or Rv2789c or Rv3061c or Rv3139 or Rv3140 or Rv3274c or Rv3562 or Rv3563 or Rv3564 or Rv3573c or Rv3761c or Rv3797 or Rv0672 or Rv2500c) and (Rv0222 or Rv0456c or Rv0632c or Rv0673 or Rv0675 or Rv0905 or Rv0971c or Rv1070c or Rv1071c or Rv1141c or Rv1142c or Rv1472 or Rv1935c or Rv2486 or Rv2679 or Rv2831 or Rv3039c or Rv3373 or Rv3374 or Rv3516 or Rv3774) and (Rv0468 or Rv0860 or Rv1715 or Rv1912c or Rv3141) and (Rv0243 or Rv0859 or Rv1074c or Rv1323 or Rv3556c)

35. R00233 (ACCD6), EC 6.4.1.3, 6.3.4.14
   Malonyl-CoA <=> Acetyl-CoA + CO2  (cytoplasm)
   Genes: Rv2247 and Rv3799c and Rv3280 and Rv3281 and Rv3285

36. R00228 (HSAG1), EC 1.2.1.10
   CoA + NAD+ + Acetaldehyde <=> H+ + Acetyl-CoA + NADH  (cytoplasm)
   Genes: Rv3535c

37. R00742 (ACCD22), EC 6.4.1.2
   ATP + HCO3- + H+ + Acetyl-CoA => ADP + Orthophosphate + Malonyl-CoA  (cytoplasm)
   Genes: Rv3285 and Rv2247

38. PKS121
   20 H+ + 5 (S)-Methylmalonyl-CoA + 20 NADPH + 5 Malonyl-CoA + Hexanoyl-CoA => 9 H2O + 11 CoA + 10 CO2 + 20 NADP+ + PENTA-METHYL-TRICONTANOYL  (cytoplasm)
   Genes: Rv2048c

39. PKS122
   CoA + PENTA-METHYL-TRICONTANOYL => H2O + PENTA-METHYL-TRICONTANOYL-COA  (cytoplasm)
   Genes: Rv2048c

40. R00230 (PTA1), EC 2.3.1.8
   CoA + Acetyl phosphate <=> Orthophosphate + Acetyl-CoA  (cytoplasm)
   Genes: Rv0408

41. FADD28
   ATP + 2 H2O + heptadecanoyl-CoA => CoA + heptadecanoate + Diphosphate + AMP  (cytoplasm)
   Genes: Rv0035 or Rv0099 or Rv0119 or Rv0166 or Rv0214 or Rv0270 or Rv0404 or Rv0551c or Rv0852 or Rv1058 or Rv1185c or Rv1193 or Rv1206 or Rv1427c or Rv1521 or Rv1529 or Rv1549 or Rv1550 or Rv1750c or Rv1925 or Rv2187 or Rv2505c or Rv2590 or Rv2930 or Rv2941 or Rv2948c or Rv2950c or Rv3089 or Rv3506 or Rv3513c or Rv3515c or Rv3561 or Rv3801c or Rv3826

42. FADD27
   ATP + CoA + heptadecanoate => Diphosphate + AMP + heptadecanoyl-CoA  (cytoplasm)
   Genes: Rv0035 or Rv0099 or Rv0119 or Rv0166 or Rv0214 or Rv0270 or Rv0404 or Rv0551c or Rv0852 or Rv1058 or Rv1185c or Rv1193 or Rv1206 or Rv1427c or Rv1521 or Rv1529 or Rv1549 or Rv1550 or Rv1750c or Rv1925 or Rv2187 or Rv2505c or Rv2590 or Rv2930 or Rv2941 or Rv2948c or Rv2950c or Rv3089 or Rv3506 or Rv3513c or Rv3515c or Rv3561 or Rv3801c or Rv3826

43. FADE2
   H2O + CoA + NAD+ + FAD + heptadecanoyl-CoA => H+ + Acetyl-CoA + NADH + FADH2 + pentadecanoyl-CoA  (cytoplasm)
   Genes: (Rv0131c or Rv0154c or Rv0215c or Rv0231 or Rv0244c or Rv0271c or Rv0400c or Rv0752c or Rv0873 or Rv0972c or Rv0975c or Rv1467c or Rv1679 or Rv1933c or Rv1934c or Rv2724c or Rv2789c or Rv3061c or Rv3139 or Rv3140 or Rv3274c or Rv3562 or Rv3563 or Rv3564 or Rv3573c or Rv3761c or Rv3797 or Rv0672 or Rv2500c) and (Rv0222 or Rv0456c or Rv0632c or Rv0673 or Rv0675 or Rv0905 or Rv0971c or Rv1070c or Rv1071c or Rv1141c or Rv1142c or Rv1472 or Rv1935c or Rv2486 or Rv2679 or Rv2831 or Rv3039c or Rv3373 or Rv3374 or Rv3516 or Rv3774) and (Rv0468 or Rv0860 or Rv1715 or Rv1912c or Rv3141) and (Rv0243 or Rv0859 or Rv1074c or Rv1323 or Rv3556c)

44. FADE3
   H2O + CoA + NAD+ + FAD + pentadecanoyl-CoA => H+ + Acetyl-CoA + NADH + FADH2 + tridecanoyl-CoA  (cytoplasm)
   Genes: (Rv0131c or Rv0154c or Rv0215c or Rv0231 or Rv0244c or Rv0271c or Rv0400c or Rv0752c or Rv0873 or Rv0972c or Rv0975c or Rv1467c or Rv1679 or Rv1933c or Rv1934c or Rv2724c or Rv2789c or Rv3061c or Rv3139 or Rv3140 or Rv3274c or Rv3562 or Rv3563 or Rv3564 or Rv3573c or Rv3761c or Rv3797 or Rv0672 or Rv2500c) and (Rv0222 or Rv0456c or Rv0632c or Rv0673 or Rv0675 or Rv0905 or Rv0971c or Rv1070c or Rv1071c or Rv1141c or Rv1142c or Rv1472 or Rv1935c or Rv2486 or Rv2679 or Rv2831 or Rv3039c or Rv3373 or Rv3374 or Rv3516 or Rv3774) and (Rv0468 or Rv0860 or Rv1715 or Rv1912c or Rv3141) and (Rv0243 or Rv0859 or Rv1074c or Rv1323 or Rv3556c)

45. FADE4
   H2O + CoA + NAD+ + FAD + tridecanoyl-CoA => H+ + Acetyl-CoA + NADH + FADH2 + undecanoyl-CoA  (cytoplasm)
   Genes: (Rv0131c or Rv0154c or Rv0215c or Rv0231 or Rv0244c or Rv0271c or Rv0400c or Rv0752c or Rv0873 or Rv0972c or Rv0975c or Rv1467c or Rv1679 or Rv1933c or Rv1934c or Rv2724c or Rv2789c or Rv3061c or Rv3139 or Rv3140 or Rv3274c or Rv3562 or Rv3563 or Rv3564 or Rv3573c or Rv3761c or Rv3797 or Rv0672 or Rv2500c) and (Rv0222 or Rv0456c or Rv0632c or Rv0673 or Rv0675 or Rv0905 or Rv0971c or Rv1070c or Rv1071c or Rv1141c or Rv1142c or Rv1472 or Rv1935c or Rv2486 or Rv2679 or Rv2831 or Rv3039c or Rv3373 or Rv3374 or Rv3516 or Rv3774) and (Rv0468 or Rv0860 or Rv1715 or Rv1912c or Rv3141) and (Rv0243 or Rv0859 or Rv1074c or Rv1323 or Rv3556c)

46. FADE5
   H2O + CoA + NAD+ + FAD + undecanoyl-CoA => H+ + Acetyl-CoA + NADH + FADH2 + Nonanoyl-CoA  (cytoplasm)
   Genes: (Rv0131c or Rv0154c or Rv0215c or Rv0231 or Rv0244c or Rv0271c or Rv0400c or Rv0752c or Rv0873 or Rv0972c or Rv0975c or Rv1467c or Rv1679 or Rv1933c or Rv1934c or Rv2724c or Rv2789c or Rv3061c or Rv3139 or Rv3140 or Rv3274c or Rv3562 or Rv3563 or Rv3564 or Rv3573c or Rv3761c or Rv3797 or Rv0672 or Rv2500c) and (Rv0222 or Rv0456c or Rv0632c or Rv0673 or Rv0675 or Rv0905 or Rv0971c or Rv1070c or Rv1071c or Rv1141c or Rv1142c or Rv1472 or Rv1935c or Rv2486 or Rv2679 or Rv2831 or Rv3039c or Rv3373 or Rv3374 or Rv3516 or Rv3774) and (Rv0468 or Rv0860 or Rv1715 or Rv1912c or Rv3141) and (Rv0243 or Rv0859 or Rv1074c or Rv1323 or Rv3556c)

47. FADE6
   H2O + CoA + NAD+ + FAD + Nonanoyl-CoA => H+ + Acetyl-CoA + NADH + FADH2 + heptanoyl-CoA  (cytoplasm)
   Genes: (Rv0131c or Rv0154c or Rv0215c or Rv0231 or Rv0244c or Rv0271c or Rv0400c or Rv0752c or Rv0873 or Rv0972c or Rv0975c or Rv1467c or Rv1679 or Rv1933c or Rv1934c or Rv2724c or Rv2789c or Rv3061c or Rv3139 or Rv3140 or Rv3274c or Rv3562 or Rv3563 or Rv3564 or Rv3573c or Rv3761c or Rv3797 or Rv0672 or Rv2500c) and (Rv0222 or Rv0456c or Rv0632c or Rv0673 or Rv0675 or Rv0905 or Rv0971c or Rv1070c or Rv1071c or Rv1141c or Rv1142c or Rv1472 or Rv1935c or Rv2486 or Rv2679 or Rv2831 or Rv3039c or Rv3373 or Rv3374 or Rv3516 or Rv3774) and (Rv0468 or Rv0860 or Rv1715 or Rv1912c or Rv3141) and (Rv0243 or Rv0859 or Rv1074c or Rv1323 or Rv3556c)

48. FADE7
   H2O + CoA + NAD+ + FAD + heptanoyl-CoA => H+ + Acetyl-CoA + NADH + FADH2 + Pentanoyl-CoA  (cytoplasm)
   Genes: (Rv0131c or Rv0154c or Rv0215c or Rv0231 or Rv0244c or Rv0271c or Rv0400c or Rv0752c or Rv0873 or Rv0972c or Rv0975c or Rv1467c or Rv1679 or Rv1933c or Rv1934c or Rv2724c or Rv2789c or Rv3061c or Rv3139 or Rv3140 or Rv3274c or Rv3562 or Rv3563 or Rv3564 or Rv3573c or Rv3761c or Rv3797 or Rv0672 or Rv2500c) and (Rv0222 or Rv0456c or Rv0632c or Rv0673 or Rv0675 or Rv0905 or Rv0971c or Rv1070c or Rv1071c or Rv1141c or Rv1142c or Rv1472 or Rv1935c or Rv2486 or Rv2679 or Rv2831 or Rv3039c or Rv3373 or Rv3374 or Rv3516 or Rv3774) and (Rv0468 or Rv0860 or Rv1715 or Rv1912c or Rv3141) and (Rv0243 or Rv0859 or Rv1074c or Rv1323 or Rv3556c)

49. FADE8
   H2O + CoA + NAD+ + FAD + Pentanoyl-CoA => H+ + Propanoyl-CoA + Acetyl-CoA + NADH + FADH2  (cytoplasm)
   Genes: (Rv0131c or Rv0154c or Rv0215c or Rv0231 or Rv0244c or Rv0271c or Rv0400c or Rv0752c or Rv0873 or Rv0972c or Rv0975c or Rv1467c or Rv1679 or Rv1933c or Rv1934c or Rv2724c or Rv2789c or Rv3061c or Rv3139 or Rv3140 or Rv3274c or Rv3562 or Rv3563 or Rv3564 or Rv3573c or Rv3761c or Rv3797 or Rv0672 or Rv2500c) and (Rv0222 or Rv0456c or Rv0632c or Rv0673 or Rv0675 or Rv0905 or Rv0971c or Rv1070c or Rv1071c or Rv1141c or Rv1142c or Rv1472 or Rv1935c or Rv2486 or Rv2679 or Rv2831 or Rv3039c or Rv3373 or Rv3374 or Rv3516 or Rv3774) and (Rv0468 or Rv0860 or Rv1715 or Rv1912c or Rv3141) and (Rv0243 or Rv0859 or Rv1074c or Rv1323 or Rv3556c)

50. R00921 (PTA2), EC 2.3.1.8
   CoA + Propanoyl phosphate <=> Orthophosphate + Propanoyl-CoA  (cytoplasm)
   Genes: Rv0408

51. FADD342
   ATP + 2 H2O + pentadecanoyl-CoA => CoA + Pentadecanoic acid + Diphosphate + AMP  (cytoplasm)
   Genes: Rv0035 or Rv0099 or Rv0119 or Rv0166 or Rv0214 or Rv0270 or Rv0404 or Rv0551c or Rv0852 or Rv1058 or Rv1185c or Rv1193 or Rv1206 or Rv1427c or Rv1521 or Rv1529 or Rv1549 or Rv1550 or Rv1750c or Rv1925 or Rv2187 or Rv2505c or Rv2590 or Rv2930 or Rv2941 or Rv2948c or Rv2950c or Rv3089 or Rv3506 or Rv3513c or Rv3515c or Rv3561 or Rv3801c or Rv3826

52. FADD343
   ATP + CoA + Pentadecanoic acid => Diphosphate + AMP + pentadecanoyl-CoA  (cytoplasm)
   Genes: Rv0035 or Rv0099 or Rv0119 or Rv0166 or Rv0214 or Rv0270 or Rv0404 or Rv0551c or Rv0852 or Rv1058 or Rv1185c or Rv1193 or Rv1206 or Rv1427c or Rv1521 or Rv1529 or Rv1549 or Rv1550 or Rv1750c or Rv1925 or Rv2187 or Rv2505c or Rv2590 or Rv2930 or Rv2941 or Rv2948c or Rv2950c or Rv3089 or Rv3506 or Rv3513c or Rv3515c or Rv3561 or Rv3801c or Rv3826

53. FADD30
   ATP + 2 H2O + nonadecanoyl-COA => CoA + Nonadecanoic acid + Diphosphate + AMP  (cytoplasm)
   Genes: Rv0035 or Rv0099 or Rv0119 or Rv0166 or Rv0214 or Rv0270 or Rv0404 or Rv0551c or Rv0852 or Rv1058 or Rv1185c or Rv1193 or Rv1206 or Rv1427c or Rv1521 or Rv1529 or Rv1549 or Rv1550 or Rv1750c or Rv1925 or Rv2187 or Rv2505c or Rv2590 or Rv2930 or Rv2941 or Rv2948c or Rv2950c or Rv3089 or Rv3506 or Rv3513c or Rv3515c or Rv3561 or Rv3801c or Rv3826

54. FADD29
   ATP + CoA + Nonadecanoic acid => Diphosphate + AMP + nonadecanoyl-COA  (cytoplasm)
   Genes: Rv0035 or Rv0099 or Rv0119 or Rv0166 or Rv0214 or Rv0270 or Rv0404 or Rv0551c or Rv0852 or Rv1058 or Rv1185c or Rv1193 or Rv1206 or Rv1427c or Rv1521 or Rv1529 or Rv1549 or Rv1550 or Rv1750c or Rv1925 or Rv2187 or Rv2505c or Rv2590 or Rv2930 or Rv2941 or Rv2948c or Rv2950c or Rv3089 or Rv3506 or Rv3513c or Rv3515c or Rv3561 or Rv3801c or Rv3826

55. FAS2
   2 H+ + 2 NADPH + Malonyl-[acyl-carrier protein] + pentadecanoyl-ACP => H2O + CO2 + 2 NADP+ + Acyl-carrier protein + heptadecanoyl-ACP  (cytoplasm)
   Genes: Rv2524c

56. FAS3
   2 H+ + 2 NADPH + Malonyl-[acyl-carrier protein] + heptadecanoyl-ACP => H2O + CO2 + 2 NADP+ + Acyl-carrier protein + nonadecanoyl-ACP  (cytoplasm)
   Genes: Rv2524c

57. R00925 (ACS2), EC 6.2.1.1
   ATP + CoA + Propanoate => Propanoyl-CoA + Diphosphate + AMP  (cytoplasm)
   Genes: Rv3667

58. R00235 (ACS1), EC 6.2.1.1
   ATP + CoA + Acetate => Acetyl-CoA + Diphosphate + AMP  (cytoplasm)
   Genes: Rv3667

59. BKDA1, EC 1.2.4.4
   (S)-3-Methyl-2-oxopentanoic acid + Lipoamide => CO2 + S-(2-Methylbutanoyl)-dihydrolipoamide  (cytoplasm)
   Genes: Rv2497c and Rv2496c

60. S-2-methylbutanoyl-CoA enzyme N6-dihydrolipoyllysine (BKDC1), EC 2.3.1.168
   CoA + S-(2-Methylbutanoyl)-dihydrolipoamide <=> Dihydrolipoamide + 2-Methylbutanoyl-CoA  (cytoplasm)
   Genes: Rv2495c

61. R03171 (FADE231), EC 1.3.99.12
   FAD + 2-Methylbutanoyl-CoA => 2-Methylbut-2-enoyl-CoA + FADH2  (cytoplasm)
   Genes: Rv3140

62. BKDC2, EC 2.3.1.168
   CoA + S-(3-Methylbutanoyl)-dihydrolipoamide <=> Dihydrolipoamide + 3-Methylbutanoyl-CoA  (cytoplasm)
   Genes: Rv2495c

63. R04095 (FADE232), EC 1.3.8.4
   FAD + 3-Methylbutanoyl-CoA => 3-Methylcrotonyl-CoA + FADH2  (cytoplasm)
   Genes: Rv3140

64. BKDC, EC 2.3.1.168
   CoA + S-(2-Methylpropanoyl)-dihydrolipoamide <=> Dihydrolipoamide + 2-Methylpropanoyl-CoA  (cytoplasm)
   Genes: Rv2495c

65. R02661 (FADE233), EC 1.3.8.1
   FAD + 2-Methylpropanoyl-CoA => 2-Methylprop-2-enoyl-CoA + FADH2  (cytoplasm)
   Genes: Rv3140

66. BKDA2, EC 1.2.4.4
   3-Methyl-2-oxobutanoic acid + Lipoamide => CO2 + S-(2-Methylpropanoyl)-dihydrolipoamide  (cytoplasm)
   Genes: Rv2497c and Rv2496c

67. PGSA1, EC 2.7.8.11
   myo-Inositol + CDP-diacylglycerol => CMP + 1-Phosphatidyl-D-myo-inositol  (cytoplasm)
   Genes: Rv2612c

68. LIPY, EC 3.1.1.3
   10 H2O + 10 Triacylglycerol => Icosanoic acid + hexacosanoate + 2 Hexadecanoic acid + Nonadecanoic acid + Pentadecanoic acid + Tetracosanoic acid + 10 1,2-Diacyl-sn-glycerol + 3 Stearate  (cytoplasm)
   Genes: Rv3097c

69. DAGD
   10 H2O + 10 1,2-Diacyl-sn-glycerol => Icosanoic acid + hexacosanoate + 2 Hexadecanoic acid + Nonadecanoic acid + Pentadecanoic acid + Tetracosanoic acid + 10 1-Acylglycerol + 3 Stearate  (cytoplasm)

70. MAGD
   10 H2O + 10 1-Acylglycerol => Icosanoic acid + 10 Glycerol + hexacosanoate + 2 Hexadecanoic acid + Nonadecanoic acid + Pentadecanoic acid + Tetracosanoic acid + 3 Stearate  (cytoplasm)
   Genes: Rv0183 or Rv2854

71. R01010 (DHA), EC 3.1.3.2
   H2O + Glycerone phosphate <=> Orthophosphate + Glycerone  (cytoplasm)
   Genes: Rv3310

72. PDHB, EC 1.2.4.4
   4-Methyl-2-oxopentanoate + Lipoamide => CO2 + S-(3-Methylbutanoyl)-dihydrolipoamide  (cytoplasm)
   Genes: Rv2496c and Rv2497c

73. FABD2
   CoA + trans-delta-2-enoyl-C16-acyl-ACP-FAS <=> Acyl carrier protein fatty acid synthase complex + cis-9-Hexadecenoyl-CoA  (cytoplasm)
   Genes: (Rv2243 or Rv0649) and Rv2244

74. FADD3417
   ATP + 2 H2O + cis-9-Hexadecenoyl-CoA => CoA + (9Z)-Hexadecenoic acid + Diphosphate + AMP  (cytoplasm)
   Genes: Rv0035 or Rv0099 or Rv0119 or Rv0166 or Rv0214 or Rv0270 or Rv0404 or Rv0551c or Rv0852 or Rv1058 or Rv1185c or Rv1193 or Rv1206 or Rv1427c or Rv1521 or Rv1529 or Rv1549 or Rv1550 or Rv1750c or Rv1925 or Rv2187 or Rv2505c or Rv2590 or Rv2930 or Rv2941 or Rv2948c or Rv2950c or Rv3089 or Rv3506 or Rv3513c or Rv3515c or Rv3561 or Rv3801c or Rv3826

75. FADD3418
   ATP + CoA + (9Z)-Hexadecenoic acid => Diphosphate + AMP + cis-9-Hexadecenoyl-CoA  (cytoplasm)
   Genes: Rv0035 or Rv0099 or Rv0119 or Rv0166 or Rv0214 or Rv0270 or Rv0404 or Rv0551c or Rv0852 or Rv1058 or Rv1185c or Rv1193 or Rv1206 or Rv1427c or Rv1521 or Rv1529 or Rv1549 or Rv1550 or Rv1750c or Rv1925 or Rv2187 or Rv2505c or Rv2590 or Rv2930 or Rv2941 or Rv2948c or Rv2950c or Rv3089 or Rv3506 or Rv3513c or Rv3515c or Rv3561 or Rv3801c or Rv3826

76. FABD4
   CoA + trans-delta-2-enoyl-C18-acyl-ACP-FAS <=> Acyl carrier protein fatty acid synthase complex + Oleoyl-CoA  (cytoplasm)
   Genes: (Rv2243 or Rv0649) and Rv2244

77. FADD3413
   ATP + 2 H2O + Oleoyl-CoA => CoA + (9Z)-Octadecenoic acid + Diphosphate + AMP  (cytoplasm)
   Genes: Rv0035 or Rv0099 or Rv0119 or Rv0166 or Rv0214 or Rv0270 or Rv0404 or Rv0551c or Rv0852 or Rv1058 or Rv1185c or Rv1193 or Rv1206 or Rv1427c or Rv1521 or Rv1529 or Rv1549 or Rv1550 or Rv1750c or Rv1925 or Rv2187 or Rv2505c or Rv2590 or Rv2930 or Rv2941 or Rv2948c or Rv2950c or Rv3089 or Rv3506 or Rv3513c or Rv3515c or Rv3561 or Rv3801c or Rv3826

78. FADD3414
   ATP + CoA + (9Z)-Octadecenoic acid => Diphosphate + AMP + Oleoyl-CoA  (cytoplasm)
   Genes: Rv0035 or Rv0099 or Rv0119 or Rv0166 or Rv0214 or Rv0270 or Rv0404 or Rv0551c or Rv0852 or Rv1058 or Rv1185c or Rv1193 or Rv1206 or Rv1427c or Rv1521 or Rv1529 or Rv1549 or Rv1550 or Rv1750c or Rv1925 or Rv2187 or Rv2505c or Rv2590 or Rv2930 or Rv2941 or Rv2948c or Rv2950c or Rv3089 or Rv3506 or Rv3513c or Rv3515c or Rv3561 or Rv3801c or Rv3826

79. R00833 (MUTA), EC 5.4.99.2
   (R)-Methylmalonyl-CoA <=> Succinyl-CoA  (cytoplasm)
   Genes: Rv1492 and Rv1493

80. PLSB21, EC 2.3.1.15
   sn-Glycerol 3-phosphate + Hexadecanoyl-[acp] => Acyl-carrier protein + 1-Palmitoylglycerol 3-phosphate  (cytoplasm)
   Genes: Rv2482c

81. ACCD23, EC 6.4.1.3
   ADP + Orthophosphate + (S)-Methylmalonyl-CoA => ATP + H2O + Propanoyl-CoA + CO2  (cytoplasm)
   Genes: Rv0973c and Rv0974c

82. FADD341
   ATP + CoA + Decanoic acid => Diphosphate + AMP + Decanoyl-CoA  (cytoplasm)
   Genes: Rv0035 or Rv0099 or Rv0119 or Rv0166 or Rv0214 or Rv0270 or Rv0404 or Rv0551c or Rv0852 or Rv1058 or Rv1185c or Rv1193 or Rv1206 or Rv1427c or Rv1521 or Rv1529 or Rv1549 or Rv1550 or Rv1750c or Rv1925 or Rv2187 or Rv2505c or Rv2590 or Rv2930 or Rv2941 or Rv2948c or Rv2950c or Rv3089 or Rv3506 or Rv3513c or Rv3515c or Rv3561 or Rv3801c or Rv3826

83. FADD4
   ATP + 2 H2O + Decanoyl-CoA => CoA + Decanoic acid + Diphosphate + AMP  (cytoplasm)
   Genes: Rv0035 or Rv0099 or Rv0119 or Rv0166 or Rv0214 or Rv0270 or Rv0404 or Rv0551c or Rv0852 or Rv1058 or Rv1185c or Rv1193 or Rv1206 or Rv1427c or Rv1521 or Rv1529 or Rv1549 or Rv1550 or Rv1750c or Rv1925 or Rv2187 or Rv2505c or Rv2590 or Rv2930 or Rv2941 or Rv2948c or Rv2950c or Rv3089 or Rv3506 or Rv3513c or Rv3515c or Rv3561 or Rv3801c or Rv3826

84. FADD349
   ATP + 2 H2O + Hexanoyl-CoA => CoA + Hexanoic acid + Diphosphate + AMP  (cytoplasm)
   Genes: Rv0035 or Rv0099 or Rv0119 or Rv0166 or Rv0214 or Rv0270 or Rv0404 or Rv0551c or Rv0852 or Rv1058 or Rv1185c or Rv1193 or Rv1206 or Rv1427c or Rv1521 or Rv1529 or Rv1549 or Rv1550 or Rv1750c or Rv1925 or Rv2187 or Rv2505c or Rv2590 or Rv2930 or Rv2941 or Rv2948c or Rv2950c or Rv3089 or Rv3506 or Rv3513c or Rv3515c or Rv3561 or Rv3801c or Rv3826

85. FADD3420
   ATP + CoA + Hexanoic acid => Diphosphate + AMP + Hexanoyl-CoA  (cytoplasm)
   Genes: Rv0035 or Rv0099 or Rv0119 or Rv0166 or Rv0214 or Rv0270 or Rv0404 or Rv0551c or Rv0852 or Rv1058 or Rv1185c or Rv1193 or Rv1206 or Rv1427c or Rv1521 or Rv1529 or Rv1549 or Rv1550 or Rv1750c or Rv1925 or Rv2187 or Rv2505c or Rv2590 or Rv2930 or Rv2941 or Rv2948c or Rv2950c or Rv3089 or Rv3506 or Rv3513c or Rv3515c or Rv3561 or Rv3801c or Rv3826

86. FADD6
   ATP + 2 H2O + Lauroyl-CoA => CoA + Dodecanoic acid + Diphosphate + AMP  (cytoplasm)
   Genes: Rv0035 or Rv0099 or Rv0119 or Rv0166 or Rv0214 or Rv0270 or Rv0404 or Rv0551c or Rv0852 or Rv1058 or Rv1185c or Rv1193 or Rv1206 or Rv1427c or Rv1521 or Rv1529 or Rv1549 or Rv1550 or Rv1750c or Rv1925 or Rv2187 or Rv2505c or Rv2590 or Rv2930 or Rv2941 or Rv2948c or Rv2950c or Rv3089 or Rv3506 or Rv3513c or Rv3515c or Rv3561 or Rv3801c or Rv3826

87. FADD5
   ATP + CoA + Dodecanoic acid => Diphosphate + AMP + Lauroyl-CoA  (cytoplasm)
   Genes: Rv0035 or Rv0099 or Rv0119 or Rv0166 or Rv0214 or Rv0270 or Rv0404 or Rv0551c or Rv0852 or Rv1058 or Rv1185c or Rv1193 or Rv1206 or Rv1427c or Rv1521 or Rv1529 or Rv1549 or Rv1550 or Rv1750c or Rv1925 or Rv2187 or Rv2505c or Rv2590 or Rv2930 or Rv2941 or Rv2948c or Rv2950c or Rv3089 or Rv3506 or Rv3513c or Rv3515c or Rv3561 or Rv3801c or Rv3826

88. FADD7
   ATP + CoA + Tetradecanoic acid => Diphosphate + AMP + Tetradecanoyl-CoA  (cytoplasm)
   Genes: Rv0035 or Rv0099 or Rv0119 or Rv0166 or Rv0214 or Rv0270 or Rv0404 or Rv0551c or Rv0852 or Rv1058 or Rv1185c or Rv1193 or Rv1206 or Rv1427c or Rv1521 or Rv1529 or Rv1549 or Rv1550 or Rv1750c or Rv1925 or Rv2187 or Rv2505c or Rv2590 or Rv2930 or Rv2941 or Rv2948c or Rv2950c or Rv3089 or Rv3506 or Rv3513c or Rv3515c or Rv3561 or Rv3801c or Rv3826

89. FADD8
   ATP + 2 H2O + Tetradecanoyl-CoA => CoA + Tetradecanoic acid + Diphosphate + AMP  (cytoplasm)
   Genes: Rv0035 or Rv0099 or Rv0119 or Rv0166 or Rv0214 or Rv0270 or Rv0404 or Rv0551c or Rv0852 or Rv1058 or Rv1185c or Rv1193 or Rv1206 or Rv1427c or Rv1521 or Rv1529 or Rv1549 or Rv1550 or Rv1750c or Rv1925 or Rv2187 or Rv2505c or Rv2590 or Rv2930 or Rv2941 or Rv2948c or Rv2950c or Rv3089 or Rv3506 or Rv3513c or Rv3515c or Rv3561 or Rv3801c or Rv3826